Protein: Sik2 (salt-inducible kinase 2)
Species: Rattus norvegicus
Database: PhosphoSitePlus regulatory sites
Protein type: EC 2.7.11.1; KINASE; Kinase, protein; Protein kinase, CAMK; Protein kinase, Ser/Thr (non-receptor)
UniProt: Q3LRT3

Modified sites with a known effect (2):
- T484 phosphorylation: RSGQRRHtLSEVTNQ | function: protein degradation | PMID 21220102
- S586 phosphorylation: FREGRRAsDTPLTQG | process: apoptosis, altered | note: overexpression of S587A increases cell death | PMID 21220102
